KRTAP21-1 (Homo sapiens): relations recorded in Comparative Toxicogenomics Database
This database curates links between chemicals and genes. Its gene-to-gene pairs are inferred by rule, often only because both genes are linked to the same chemical, so the cited papers may not show a direct effect.

KRTAP21-1 has its expression controlled by BRCA1 [PMID 25522274].
KRTAP21-1 is affected by 2,3,7,8-tetrachlorodibenzodioxine [PMID 26159488]; benzo[a]pyrene [PMID 27901495]; endosulfan [PMID 26159488].